MX1 (myxovirus (influenza virus) resistance 1, interferon-inducible protein p78 (mouse))
Signalling relations curated in SPIKE. Organism: Homo sapiens.

- Interacts with: TRPC1 (Y2H) [PMID 15757897, 17145710]; TRPC6 (Y2H) [PMID 15757897, 17145710]; TRPC5 (Y2H) [PMID 15757897, 17145710]; TRPC4 (Y2H) [PMID 17145710]; TRPC3 (Y2H) [PMID 15757897, 17145710]; TUBB2A (IP) [PMID 16189514]; TRPC7 (Y2H) [PMID 15757897, 17145710]